Reaction: myo-inositol + phosphate = 1D-myo-inositol 5-phosphate + H2O
Mass and charge balanced.
Compounds:
- myo-inositol (MNXM1105941; chebi:17268), C6H12O6, charge 0, SMILES O[C@H]1[C@H](O)[C@@H](O)[C@H](O)[C@@H](O)[C@H]1O
- phosphate (MNXM9; chebi:43474), HO4P, charge -2, SMILES [H]OP(=O)([O-])[O-]
- 1D-myo-inositol 5-phosphate (MNXM19501; chebi:84141), C6H11O9P, charge -2, SMILES O=P([O-])([O-])O[C@H]1[C@H](O)[C@@H](O)[C@@H](O)[C@@H](O)[C@@H]1O
- H2O (WATER; mnx:WATER), H2O, charge 0, SMILES [H]O[H]

The same reaction in each source database:
- MetaCyc: 1D-myo-inositol 5-monophosphate + H2O => myo-inositol + phosphate
- Rhea: 1D-myo-inositol 5-phosphate + H2O = myo-inositol + phosphate
- ModelSEED: H2O + L-myo-Inositol 5-phosphate = Phosphate + L-Inositol

Names: RXN-10953.c; RXN-10953.d; inositol-phosphate phosphatase
EC numbers: 3.1.3.25 (inositol-phosphate phosphatase)
Source identifiers: MetaCyc RXN-10953, Rhea 44156, ModelSEED rxn21253, ModelSEED rxn28166
MetaNetX MNXR116605
